Enzyme: PDK4
Organism: Homo sapiens
Modification: phosphorylation
Protein name: [Pyruvate dehydrogenase (acetyl-transferring)] kinase isozyme 4, mitochondrial

Substrates and sites (the sources may list a subunit or partner of the modifying enzyme):
PDHA1: Ser232 [PhosphoSite, SIGNOR, dbPTM; PMID 11485553, 15302935, 17081983, 18088087, 18220336, 18691976, 19081061]; Ser293 [HPRD, KEA, PhosphoSite, SIGNOR, dbPTM, phosphoELM; PMID 11485553, 11486000, 12676647, 18212344, 18691976, 18767875, 19415658, 20166139, 15302935, 16436377, 17081983, 17474719, 7273851, 82003483, 7782287, 17487921, 18088087, 18220336, 19081061, 19690332]; Ser300 [HPRD, KEA, PhosphoSite, SIGNOR, dbPTM, phosphoELM; PMID 11485553, 11486000, 12676647, 18212344, 18691976, 19415658, 20166139, 15302935, 16436377, 17081983, 7273851, 82003483, 17474719, 7782287, 18220336, 19081061, 19690332]; Ser331 [HPRD, PhosphoSite, phosphoELM]; Ser338 [HPRD, PhosphoSite, phosphoELM]
PDHA2: Ser291 [HPRD, PhosphoSite, SIGNOR, phosphoELM; PMID 14966024]; Ser298 [HPRD, PhosphoSite, phosphoELM]